8-Hydroxy-2'-Deoxyguanosine (part 1 of 2)
Rattus norvegicus, Comparative Toxicogenomics Database, MeSH D000080242

Interactions in context:
- [Nitrofurazone co-treated with POR protein co-treated with Copper] results in increased abundance of 8-Hydroxy-2'-Deoxyguanosine (PMID 15488632)

Effects on cell and tissue processes:
- 6-chloro-2,3,4,9-tetrahydro-1H-carbazole-1-carboxamide inhibits the reaction [[Dietary Fats affects cellular response to DNA damage stimulus] which results in increased abundance of 8-Hydroxy-2'-Deoxyguanosine], in Kidney (PMID 31981641)
- Arbutin inhibits the reaction [[Ethanol affects cellular response to DNA damage stimulus] which results in increased abundance of 8-Hydroxy-2'-Deoxyguanosine], in Liver (PMID 34346143)
- [Asbestos, Crocidolite results in increased cellular response to DNA damage stimulus] which results in increased abundance of 8-Hydroxy-2'-Deoxyguanosine, in Pleura, Epithelium, Cells, Cultured (PMID 9111221)
- [Cacodylic Acid results in increased cellular response to DNA damage stimulus] which results in increased abundance of 8-Hydroxy-2'-Deoxyguanosine, in Serum (PMID 32474354)
- [Cacodylic Acid results in increased cellular response to DNA damage stimulus] which results in increased abundance of 8-Hydroxy-2'-Deoxyguanosine, in Urinary Bladder (PMID 32474354)
- [Chlorpyrifos results in increased cellular response to DNA damage stimulus] which results in increased abundance of 8-Hydroxy-2'-Deoxyguanosine, in Kidney (PMID 33908150)
- [Chlorpyrifos results in increased cellular response to DNA damage stimulus] which results in increased abundance of 8-Hydroxy-2'-Deoxyguanosine, in Hepatocytes (PMID 33908150)
- Cholecalciferol inhibits the reaction [[Gentamicins results in increased cellular response to DNA damage stimulus] which results in increased abundance of 8-Hydroxy-2'-Deoxyguanosine], in Kidney Tubules (PMID 30458643)
- Cholecalciferol inhibits the reaction [[Gentamicins results in increased cellular response to DNA damage stimulus] which results in increased abundance of 8-Hydroxy-2'-Deoxyguanosine], in Kidney Glomerulus (PMID 30458643)
- [Cisplatin results in increased cellular response to DNA damage stimulus] which results in increased abundance of 8-Hydroxy-2'-Deoxyguanosine, in Liver, Mitochondria (PMID 33393703)
- Curcumin inhibits the reaction [[Cyclosporine results in increased cellular response to DNA damage stimulus] which results in increased abundance of 8-Hydroxy-2'-Deoxyguanosine], in Testis (PMID 32569592)
- [Cyclosporine results in increased cellular response to DNA damage stimulus] which results in increased abundance of 8-Hydroxy-2'-Deoxyguanosine, in Testis (PMID 32569592)
- [Dietary Fats affects cellular response to DNA damage stimulus] which results in increased abundance of 8-Hydroxy-2'-Deoxyguanosine, in Kidney (PMID 31981641)
- Dronabinol inhibits the reaction [[[Streptozocin co-treated with Niacinamide] results in increased cellular response to DNA damage stimulus] which results in increased abundance of 8-Hydroxy-2'-Deoxyguanosine], in Kidney (PMID 31081965)
- [epigallocatechin gallate co-treated with coenzyme Q10] inhibits the reaction [[Cisplatin results in increased cellular response to DNA damage stimulus] which results in increased abundance of 8-Hydroxy-2'-Deoxyguanosine], in Liver, Mitochondria (PMID 33393703)
- [Ethanol affects cellular response to DNA damage stimulus] which results in increased abundance of 8-Hydroxy-2'-Deoxyguanosine, in Liver (PMID 34346143)
- Ethanol promotes the reaction [[Tramadol results in increased cellular response to DNA damage stimulus] which results in increased abundance of 8-Hydroxy-2'-Deoxyguanosine], in Serum (PMID 33645892)
- [Ethanol results in increased cellular response to DNA damage stimulus] which results in increased abundance of 8-Hydroxy-2'-Deoxyguanosine, in Serum (PMID 33645892)
- fasudil inhibits the reaction [[Paraquat results in increased cellular response to DNA damage stimulus] which results in increased abundance of 8-Hydroxy-2'-Deoxyguanosine], in Lung (PMID 30088170)
- [Gentamicins results in increased cellular response to DNA damage stimulus] which results in increased abundance of 8-Hydroxy-2'-Deoxyguanosine, in Kidney Tubules (PMID 30458643)
- [Gentamicins results in increased cellular response to DNA damage stimulus] which results in increased abundance of 8-Hydroxy-2'-Deoxyguanosine, in Kidney Glomerulus (PMID 30458643)
- Hesperidin inhibits the reaction [[Chlorpyrifos results in increased cellular response to DNA damage stimulus] which results in increased abundance of 8-Hydroxy-2'-Deoxyguanosine], in Kidney (PMID 33908150)
- Hesperidin inhibits the reaction [[Chlorpyrifos results in increased cellular response to DNA damage stimulus] which results in increased abundance of 8-Hydroxy-2'-Deoxyguanosine], in Hepatocytes (PMID 33908150)
- Hesperidin inhibits the reaction [[sodium arsenite affects cellular response to DNA damage stimulus] which results in increased abundance of 8-Hydroxy-2'-Deoxyguanosine], in Kidney (PMID 30066062)
- Hesperidin inhibits the reaction [[sodium arsenite affects cellular response to DNA damage stimulus] which results in increased abundance of 8-Hydroxy-2'-Deoxyguanosine], in Liver (PMID 30066062)
- [[Iron co-treated with Asbestos, Crocidolite] results in increased cellular response to DNA damage stimulus] which results in increased abundance of 8-Hydroxy-2'-Deoxyguanosine, in Pleura, Epithelium, Cells, Cultured (PMID 9111221)
- [methylmercuric chloride results in increased cellular response to DNA damage stimulus] which results in increased abundance of 8-Hydroxy-2'-Deoxyguanosine, in Cerebellum (PMID 34062221)
- monoisoamyl-2,3-dimercaptosuccinate inhibits the reaction [[Cacodylic Acid results in increased cellular response to DNA damage stimulus] which results in increased abundance of 8-Hydroxy-2'-Deoxyguanosine], in Urinary Bladder (PMID 32474354)
- monoisoamyl-2,3-dimercaptosuccinate inhibits the reaction [[sodium arsenite results in increased cellular response to DNA damage stimulus] which results in increased abundance of 8-Hydroxy-2'-Deoxyguanosine], in Serum (PMID 32474354)
- monoisoamyl-2,3-dimercaptosuccinate inhibits the reaction [[sodium arsenite results in increased cellular response to DNA damage stimulus] which results in increased abundance of 8-Hydroxy-2'-Deoxyguanosine], in Urinary Bladder (PMID 32474354)
- [Ozone results in increased cellular response to DNA damage stimulus] which results in increased abundance of 8-Hydroxy-2'-Deoxyguanosine, in Lung (PMID 33383130)
- [Paraquat results in increased cellular response to DNA damage stimulus] which results in increased abundance of 8-Hydroxy-2'-Deoxyguanosine, in Lung (PMID 30088170)
- [phenanthrene results in increased cellular response to DNA damage stimulus] which results in increased abundance of 8-Hydroxy-2'-Deoxyguanosine, in Serum (PMID 31456356)
- Quercetin inhibits the reaction [[Vincristine results in increased cellular response to DNA damage stimulus] which results in increased abundance of 8-Hydroxy-2'-Deoxyguanosine], in Sciatic Nerve (PMID 33038355)
- Silymarin inhibits the reaction [[Ethanol affects cellular response to DNA damage stimulus] which results in increased abundance of 8-Hydroxy-2'-Deoxyguanosine], in Liver (PMID 34346143)
- [sodium arsenite affects cellular response to DNA damage stimulus] which results in increased abundance of 8-Hydroxy-2'-Deoxyguanosine, in Kidney (PMID 30066062)
- [sodium arsenite affects cellular response to DNA damage stimulus] which results in increased abundance of 8-Hydroxy-2'-Deoxyguanosine, in Liver (PMID 30066062)
- [sodium arsenite results in increased cellular response to DNA damage stimulus] which results in increased abundance of 8-Hydroxy-2'-Deoxyguanosine, in Serum (PMID 32474354)
- [sodium arsenite results in increased cellular response to DNA damage stimulus] which results in increased abundance of 8-Hydroxy-2'-Deoxyguanosine, in Urinary Bladder (PMID 32474354)
- [[Streptozocin co-treated with Niacinamide] results in increased cellular response to DNA damage stimulus] which results in increased abundance of 8-Hydroxy-2'-Deoxyguanosine, in Kidney (PMID 31081965)
- Tramadol promotes the reaction [[Ethanol results in increased cellular response to DNA damage stimulus] which results in increased abundance of 8-Hydroxy-2'-Deoxyguanosine], in Serum (PMID 33645892)
- [Tramadol results in increased cellular response to DNA damage stimulus] which results in increased abundance of 8-Hydroxy-2'-Deoxyguanosine, in Serum (PMID 33645892)
- [Vincristine results in increased cellular response to DNA damage stimulus] which results in increased abundance of 8-Hydroxy-2'-Deoxyguanosine, in Sciatic Nerve (PMID 33038355)
- [[Amifostine co-treated with Asian ginseng] results in decreased cellular response to ionizing radiation] which results in decreased abundance of 8-Hydroxy-2'-Deoxyguanosine, in Kidney Tubules, Epithelial Cells (PMID 36455263)
- [Amifostine results in decreased cellular response to ionizing radiation] which results in decreased abundance of 8-Hydroxy-2'-Deoxyguanosine, in Kidney Tubules, Epithelial Cells (PMID 36455263)
- [Asian ginseng results in decreased cellular response to ionizing radiation] which results in decreased abundance of 8-Hydroxy-2'-Deoxyguanosine, in Kidney Tubules, Epithelial Cells (PMID 36455263)
- [Aconitine affects deoxyguanosine metabolic process] which results in increased abundance of 8-Hydroxy-2'-Deoxyguanosine, in Heart (PMID 33236894)
- [Asbestos, Crocidolite affects deoxyguanosine metabolic process] which results in increased abundance of 8-Hydroxy-2'-Deoxyguanosine, in Pleura, Epithelium, Cells, Cultured (PMID 9111221)
- [[Iron co-treated with Asbestos, Crocidolite] affects deoxyguanosine metabolic process] which results in increased abundance of 8-Hydroxy-2'-Deoxyguanosine, in Pleura, Epithelium, Cells, Cultured (PMID 9111221)
- [Isoproterenol affects deoxyguanosine metabolic process] which results in decreased abundance of 8-Hydroxy-2'-Deoxyguanosine, in Heart (PMID 32924446)
- Arbutin inhibits the reaction [[Ethanol affects detection of oxidative stress] which results in increased abundance of 8-Hydroxy-2'-Deoxyguanosine], in Liver (PMID 34346143)
- [Benzene results in increased detection of oxidative stress] which results in increased abundance of 8-Hydroxy-2'-Deoxyguanosine, in Plasma (PMID 33749080)
- [[bisphenol A co-treated with Streptozocin] results in increased detection of oxidative stress] which results in increased abundance of 8-Hydroxy-2'-Deoxyguanosine, in Testis (PMID 35187753)
- [bisphenol A results in increased detection of oxidative stress] which results in increased abundance of 8-Hydroxy-2'-Deoxyguanosine, in Testis (PMID 35187753)
- [bisphenol A results in increased detection of oxidative stress] which results in increased abundance of 8-Hydroxy-2'-Deoxyguanosine, in Kidney (PMID 36206637)
- [[Cadmium Chloride results in increased abundance of Cadmium] which results in increased detection of oxidative stress] which results in increased abundance of 8-Hydroxy-2'-Deoxyguanosine, in Kidney (PMID 35384154)
- [[[Cadmium Chloride results in increased abundance of Cadmium] which results in increased detection of oxidative stress] which results in increased DNA catabolic process] which results in increased abundance of 8-Hydroxy-2'-Deoxyguanosine, in Kidney (PMID 35384154)
- [Cobalt results in increased detection of oxidative stress] which results in increased abundance of 8-Hydroxy-2'-Deoxyguanosine, in Lung, Bronchi (PMID 34468815)
- [Cobalt results in increased detection of oxidative stress] which results in increased abundance of 8-Hydroxy-2'-Deoxyguanosine, in Lung, Alveolar Epithelial Cells (PMID 34468815)
- coenzyme Q10 inhibits the reaction [[Vincristine results in increased detection of oxidative stress] which results in increased abundance of 8-Hydroxy-2'-Deoxyguanosine], in Sciatic Nerve (PMID 34939713)
- daphnetin inhibits the reaction [[Benzene results in increased detection of oxidative stress] which results in increased abundance of 8-Hydroxy-2'-Deoxyguanosine], in Plasma (PMID 33749080)
- [Doxorubicin results in increased detection of oxidative stress] which results in increased abundance of 8-Hydroxy-2'-Deoxyguanosine, in Testis (PMID 34933056)
- [Doxorubicin results in increased detection of oxidative stress] which results in increased abundance of 8-Hydroxy-2'-Deoxyguanosine, in Kidney (PMID 36988379)
- [Ethanol affects detection of oxidative stress] which results in increased abundance of 8-Hydroxy-2'-Deoxyguanosine, in Liver (PMID 34346143)
- [Fenofibrate co-treated with Pioglitazone] inhibits the reaction [[Doxorubicin results in increased detection of oxidative stress] which results in increased abundance of 8-Hydroxy-2'-Deoxyguanosine], in Kidney (PMID 36988379)
- Fenofibrate inhibits the reaction [[Doxorubicin results in increased detection of oxidative stress] which results in increased abundance of 8-Hydroxy-2'-Deoxyguanosine], in Kidney (PMID 36988379)
- galangin inhibits the reaction [[[Cadmium Chloride results in increased abundance of Cadmium] which results in increased detection of oxidative stress] which results in increased abundance of 8-Hydroxy-2'-Deoxyguanosine], in Kidney (PMID 35384154)
- galangin inhibits the reaction [[[[Cadmium Chloride results in increased abundance of Cadmium] which results in increased detection of oxidative stress] which results in increased DNA catabolic process] which results in increased abundance of 8-Hydroxy-2'-Deoxyguanosine], in Kidney (PMID 35384154)
- hesperetin inhibits the reaction [[Doxorubicin results in increased detection of oxidative stress] which results in increased abundance of 8-Hydroxy-2'-Deoxyguanosine], in Testis (PMID 34933056)
- [Iron results in increased detection of oxidative stress] which results in increased abundance of 8-Hydroxy-2'-Deoxyguanosine, in Liver (PMID 35247364)
- [Isoproterenol results in increased detection of oxidative stress] which results in increased abundance of 8-Hydroxy-2'-Deoxyguanosine, in Myocardium (PMID 37806379)
- leonurine inhibits the reaction [[Iron results in increased detection of oxidative stress] which results in increased abundance of 8-Hydroxy-2'-Deoxyguanosine], in Liver (PMID 35247364)
- [[nitrofen co-treated with Hydrogen] results in increased detection of oxidative stress] which results in increased abundance of 8-Hydroxy-2'-Deoxyguanosine, in Pulmonary Artery (PMID 34502408)
- [nitrofen results in increased detection of oxidative stress] which results in increased abundance of 8-Hydroxy-2'-Deoxyguanosine, in Pulmonary Artery (PMID 34502408)
- [Paclitaxel results in increased detection of oxidative stress] which results in increased abundance of 8-Hydroxy-2'-Deoxyguanosine, in Testis (PMID 37949423)
- parthenolide inhibits the reaction [[Paclitaxel results in increased detection of oxidative stress] which results in increased abundance of 8-Hydroxy-2'-Deoxyguanosine], in Testis (PMID 37949423)
- [Pentylenetetrazole results in increased detection of oxidative stress] which results in increased abundance of 8-Hydroxy-2'-Deoxyguanosine, in Cerebral Cortex (PMID 33771525)
- [Pentylenetetrazole results in increased detection of oxidative stress] which results in increased abundance of 8-Hydroxy-2'-Deoxyguanosine, in Hippocampus (PMID 33771525)
- Pioglitazone inhibits the reaction [[Doxorubicin results in increased detection of oxidative stress] which results in increased abundance of 8-Hydroxy-2'-Deoxyguanosine], in Kidney (PMID 36988379)
- punicalagin inhibits the reaction [[Isoproterenol results in increased detection of oxidative stress] which results in increased abundance of 8-Hydroxy-2'-Deoxyguanosine], in Myocardium (PMID 37806379)
- Silymarin inhibits the reaction [[Ethanol affects detection of oxidative stress] which results in increased abundance of 8-Hydroxy-2'-Deoxyguanosine], in Liver (PMID 34346143)
- [Streptozocin results in increased detection of oxidative stress] which results in increased abundance of 8-Hydroxy-2'-Deoxyguanosine, in Testis (PMID 35187753)
- Thiamine inhibits the reaction [[Pentylenetetrazole results in increased detection of oxidative stress] which results in increased abundance of 8-Hydroxy-2'-Deoxyguanosine], in Cerebral Cortex (PMID 33771525)
- Thiamine inhibits the reaction [[Pentylenetetrazole results in increased detection of oxidative stress] which results in increased abundance of 8-Hydroxy-2'-Deoxyguanosine], in Hippocampus (PMID 33771525)
- [Vincristine results in increased detection of oxidative stress] which results in increased abundance of 8-Hydroxy-2'-Deoxyguanosine, in Sciatic Nerve (PMID 34939713)
- [[Cadmium Chloride results in increased abundance of Cadmium] which results in increased DNA catabolic process] which results in increased abundance of 8-Hydroxy-2'-Deoxyguanosine, in Kidney (PMID 35384154)
- galangin inhibits the reaction [[[Cadmium Chloride results in increased abundance of Cadmium] which results in increased DNA catabolic process] which results in increased abundance of 8-Hydroxy-2'-Deoxyguanosine], in Kidney (PMID 35384154)
- [bisphenol F results in increased DNA catabolic process, endonucleolytic] which results in increased abundance of 8-Hydroxy-2'-Deoxyguanosine, in Testis (PMID 37601897)
- [[ferrocene results in increased abundance of Iron] which results in increased DNA catabolic process, endonucleolytic] which results in increased abundance of 8-Hydroxy-2'-Deoxyguanosine, in Serum (PMID 20100038)
- allyl sulfide inhibits the reaction [[[Isoniazid co-treated with Buthionine Sulfoximine] results in increased DNA metabolic process] which results in increased abundance of 8-Hydroxy-2'-Deoxyguanosine], in Cerebellar Cortex, Interneurons, Cells, Cultured (PMID 24929095)
- [Buthionine Sulfoximine results in increased DNA metabolic process] which results in increased abundance of 8-Hydroxy-2'-Deoxyguanosine, in Cerebellar Cortex, Interneurons, Cells, Cultured (PMID 24929095)
- [Carbon Tetrachloride results in increased DNA metabolic process] which results in increased abundance of 8-Hydroxy-2'-Deoxyguanosine, in Kidney (PMID 24975872)
- EUK-134 inhibits the reaction [[[Isoniazid co-treated with Buthionine Sulfoximine] results in increased DNA metabolic process] which results in increased abundance of 8-Hydroxy-2'-Deoxyguanosine], in Cerebellar Cortex, Interneurons, Cells, Cultured (PMID 24929095)
